MNXR146005: phthiocerol synthesis

Reaction: S-adenosyl-L-homocysteine + NADP(+) + phthiocerol A = S-adenosyl-L-methionine + NADPH + Phthiodolone
Not balanced or not checked.

The same reaction in each source database:
- ModelSEED rxn10700 (phthiocerol synthesis; PHTHS): NADPH + S-Adenosyl-L-methionine + phthiodolone = NADP + S-Adenosyl-homocysteine + phthiocerol A
